Relations of Homo sapiens PDIA4 in PathBank, through Pathway Commons
The pairs below are inferred automatically from reactions and complexes. Any citations are for those, not for the pair itself.

PDIA4 catalyses a step that follows the step catalysed by CHDH; CYP2D6.
PDIA4 catalyses a step that precedes the step catalysed by CHDH.